(Glc)1 (Rib-ol)1 (*)2 (P)1
KEGG glycan G10559

[Properties]
* Composition: (Glc)1 (Rib-ol)1 (*)2 (P)1

[Comment]
* Same as: C04429
